Equation: 2'-N-acetylparomamine + H2O = paromamine + acetate
Left side:
- 2'-N-acetylparomamine [2'-N-acetylparomamine(2+)]: CHEBI:65010; formula C14H29N3O8, charge 2; SMILES CC(=O)N[C@H]1[C@@H](O[C@H]2[C@H](O)[C@@H](O)[C@H]([NH3+])C[C@@H]2[NH3+])O[C@H](CO)[C@@H](O)[C@@H]1O
- H2O [water]: CHEBI:15377; formula H2O, charge 0; SMILES O
Right side:
- paromamine [paromamine(3+)]: CHEBI:65015; formula C12H28N3O7, charge 3; SMILES [NH3+][C@H]1[C@@H](O[C@H]2[C@H](O)[C@@H](O)[C@H]([NH3+])C[C@@H]2[NH3+])O[C@H](CO)[C@@H](O)[C@@H]1O
- acetate: CHEBI:30089; formula C2H3O2, charge -1; SMILES CC(=O)[O-]
Reaction SMILES (left to right): CC(=O)N[C@H]1[C@@H](O[C@H]2[C@H](O)[C@@H](O)[C@H]([NH3+])C[C@@H]2[NH3+])O[C@H](CO)[C@@H](O)[C@@H]1O.[H]O[H]>>[NH3+][C@H]1[C@@H](O[C@H]2[C@H](O)[C@@H](O)[C@H]([NH3+])C[C@@H]2[NH3+])O[C@H](CO)[C@@H](O)[C@@H]1O.CC(=O)[O-]
Status: approved, chemically balanced.

Enzymes curated in Swiss-Prot (2 proteins, 2 organisms):
- Niallia circulans (Bacillus circulans): btrD (Q4H4F3; experimental; PMID:17226887)
- Streptomyces fradiae (Streptomyces roseoflavus): neoL (Q53U10; experimental; PMID:18311744)

Literature: PMID:17226887, PMID:18311744

Enzyme classification: EC 3.5.1.112, 2'-N-acetylparomamine deacetylase
Cross-references: MetaCyc RXN-13123; KEGG R08895
Rhea entry RHEA:34031.
